Organism: Homo sapiens

Ligands in cell-cell communication lists:
1. ADIPOQ (Adiponectin): listed by Baccin 2019 (via LIANA), CellCall (via LIANA), CellChatDB (via LIANA), CellChatDB v2, CellTalkDB, Cellinker (via LIANA), ConnectomeDB2025, EMBRACE (via LIANA), HPMR (via LIANA), Kirouac 2010 (via LIANA), LIANA consensus, LRdb, NicheNet v1, NicheNet v2, OmniPath ligrecextra, Qiao 2014, Ramilowski 2015, connectomeDB2020, iTALK; ADIPONECTIN signalling; secreted signaling; secreted ligand; inferred from the human pair; literature supported; stimulation; PMID 21284979, 12802337, 16622416
2. C1QTNF3 (Complement C1q tumor necrosis factor-related protein 3): listed by ConnectomeDB2025; inferred from the human pair; PMID 21836066
3. C1QTNF5 (Complement C1q tumor necrosis factor-related protein 5): listed by ConnectomeDB2025; inferred from the human pair; PMID 21836066
4. C1QTNF9 (Complement C1q and tumor necrosis factor-related protein 9A): listed by ConnectomeDB2025; PMID 21836066
5. INHBE (Inhibin beta E chain): listed by Qiao 2014

Receptor: ADIPOR1
Protein name: Adiponectin receptor protein 1